Automatic matches of the figure's words to Homo sapiens gene names (unchecked): IK, RELA, RELB, TNFAIP3, HELB

Caption: Schematic of NF-kB signaling pathways. NF-kB transcription factors are activated in classical or alternative signaling pathways. Molecules that have preclinical and clinical inhibitors are highlighted in red. Much of the development for therapeutic targets has been focused on the classical signaling cascade. In the classical pathway, stimulation by TNF, for example, triggers IκB kinase (IKK)β to phosphorylate the inhibitory IκB proteins, leading to their rapid ubiquitination and proteasome-mediated degradation which culminates in the release of NF-κB complexes from their inhibitory interaction (, , ). As a result, NF-κB heterodimers p50/p65 translocate to the nucleus where they activate transcription of a plethora of genes involved in immune response, cell growth, and cell survival (, , ). The alternative NF-κB cascade is typically stimulated by Lymphotoxin β which triggers IKKα homodimers to phosphorylate p100/NF-κB2, resulting in proteasomal removal of an inhibitory C-terminal domain, and generating the NF-κB p52 subunit (). Consequently, p52/RelB heterodimers preferentially accumulate in the nucleus, and activate transcription, based on subtleties in DNA motif preference ().
Paper: Molecular Pathways: The Balance between Cancer and the Immune System Challenges the Therapeutic Specificity of Targeting Nuclear Factor-κB Signaling for Cancer Treatment. Kristen P. Zeligs, et al. Clin Cancer Res. ;22(17):4302-4308. PMC5010470, F1
Pathway figure: NF-kB signaling pathways
